MNXR159390: 2-lysophosphatidylethanolamine O-acyl transferase (18:2(9Z,12Z)/18:1(9Z))

Reaction: 1-18:2(9Z,12Z)-2-lysophosphatidylethanolamine + (9Z)-octadecenoyl-CoA = Phosphatidylethanolamine(18:2(9Z,12Z)/18:1(9Z)) + CoA
Not balanced or not checked.
Compounds:
- 1-18:2(9Z,12Z)-2-lysophosphatidylethanolamine (MNXM1091656; biggM:1agpe182)
- (9Z)-octadecenoyl-CoA (MNXM1364155; chebi:57387), C39H64N7O17P3S, charge -4, SMILES CCCCCCCC/C=C\CCCCCCCC(=O)SCCNC(=O)CCNC(=O)[C@H](O)C(C)(C)COP(=O)([O-])OP(=O)([O-])OC[C@H]1O[C@@H](N2C=NC3=C2N=CN=C3N)[C@H](O)[C@@H]1OP(=O)([O-])[O-]
- Phosphatidylethanolamine(18:2(9Z,12Z)/18:1(9Z)) (MNXM1093892; biggM:pe182n61819Z)
- CoA (MNXM727276; chebi:57287), C21H32N7O16P3S, charge -4, SMILES CC(C)(COP(=O)([O-])OP(=O)([O-])OC[C@H]1O[C@@H](N2C=NC3=C2N=CN=C3N)[C@H](O)[C@@H]1OP(=O)([O-])[O-])[C@@H](O)C(=O)NCCC(=O)NCCS

The same reaction in each source database:
- BiGG LPEAT_LNA_OLE_sn2_c (2-lysophosphatidylethanolamine O-acyl transferase (18:2(9Z,12Z)/18:1(9Z))): Coenzyme A + Phosphatidylethanolamine(18:2(9Z,12Z)/18:1(9Z)) = Octadecenoyl-CoA (n-C18:1CoA) + 1-18:2(9Z,12Z)-2-lysophosphatidylethanolamine
